Mevalonate pathway impairment caused by a mutation within the FDPS gene (farnesyl diphosphate synthase)
From a Gene Mutation to Pathology and Targeted Therapy in a Patient with Therapy-resistant Porokeratosis. Melina MÖLLER, et al. Acta Derm Venereol. 2025;105(NA). PMC12587453, F2

Schematic overview of mevalonate pathway impairment caused by a mutation within the FDPS gene (farnesyl diphosphate synthase). FDPS plays a decisive role in the synthesis of geranyl-pyrophosphate in the mevalonate pathway and if mutated leads to inflammasome activation and reduced cholesterol synthesis with impaired growth, differentiation of keratinocytes disrupting the epidermal barrier. MVK: mevalonate-kinase. Created with Smart.Servier.com (accessed May 2024)
